A compound

Properties
- Formula: C6H5ClO4
- Exact mass: 175.9876
- Mol weight: 176.55

Reactions
- 4-Chlorocatechol + Oxygen <=> this compound (R04258, EC 1.13.11.1)
- 2-Chloro-2,5-dihydro-5-oxofuran-2-acetate <=> this compound (R04259, EC 5.5.1.7)
- this compound <=> Protoanemonin + Hydrochloric acid + CO2 (R05390, EC 5.5.1.1)
- this compound <=> cis-4-Carboxymethylenebut-2-en-4-olide + Hydrochloric acid (R05391, EC 5.5.1.7)

Pathways
- Chlorocyclohexane and chlorobenzene degradation (map00361)
- Microbial metabolism in diverse environments (map01120)

Classification
- Lipids > FA  Fatty acyls > FA01 Fatty Acids and Conjugates > FA0109 Halogenated fatty acids

This compound is 3-Chloro-cis,cis-muconate.
KEGG compound C03585
Also called: (2E,4Z)-3-Chlorohexa-2,4-dienedioate; 3-Chloro-cis,cis-muconic acid; (2E,4Z)-3-Chlorohexa-2,4-dienedioic acid

Cross-references
- CAS: 22752-96-1
- PubChem: 6376
- ChEBI: 1472
- LIPIDMAPS: LMFA01090153
- NIKKAJI: J2.369.060H
